# receptor
Organism: Homo sapiens
Source: iTALK, functional category of intercellular communication

Members (597):
ACKR1, ACKR2, ACKR3, ACKR4, ACVR1, ACVR1B, ACVR1C, ACVR2A, ACVR2B, ACVRL1, ADCY1, ADCY9, ADCYAP1R1, ADGRB2, ADGRE2, ADGRE5, ADGRG1, ADGRL1, ADGRL2, ADGRL4, ADIPOR1, ADIPOR2, ADORA1, ADORA2B, ADRA2A, ADRA2B, ADRB2, ADRB3, AGTR1, AGTR2, ALK, AMHR2, APCDD1, APLNR, APLP2, ASGR1, ASGR2, ASIC3, ATP6AP2, ATRN, AVPR1A, AVPR1B, AVPR2, AXL, BAMBI, BCAM, BDKRB1, BDKRB2, BMPR1A, BMPR1B
BMPR2, BOC, BRS3, BTLA, C3AR1, C5AR1, C5AR2, CALCR, CALCRL, CCKAR, CCKBR, CCR1, CCR10, CCR2, CCR3, CCR4, CCR5, CCR6, CCR7, CCR8, CCR9, CCRL2, CD109, CD177, CD180, CD19, CD1A, CD247, CD27, CD28, CD36, CD3D, CD3G, CD4, CD40, CD44, CD46, CD47, CD5, CD53, CD63, CD72, CD74, CD79A, CD81, CD93, CDH10, CDH19, CDH2, CDH5
CDH6, CDH7, CDON, CELSR1, CHRM1, CHRM3, CHRNA4, CLEC10A, CLEC2B, CLEC4M, CMKLR1, CMKLR2, CNGA2, CNR1, CNTFR, CNTN1, CNTNAP1, CR1, CRHR1, CRHR2, CRLF1, CSF1R, CSF2RA, CSF2RB, CSF3R, CSPG4, CTLA4, CX3CR1, CXCR1, CXCR2, CXCR3, CXCR4, CXCR5, CXCR6, DCBLD2, DCC, DDR1, DDR2, DLK2, DPP4, DRD2, DRD4, EDA2R, EDAR, EDNRA, EDNRB, EGFR, EPHA1, EPHA2, EPHA3
EPHA4, EPHA5, EPHA6, EPHA7, EPHA8, EPHB1, EPHB2, EPHB3, EPHB4, EPHB6, EPOR, ERBB2, ERBB3, ERBB4, F2R, F2RL1, F2RL2, F2RL3, F3, FAS, FCER1A, FCGR1A, FGFR1, FGFR2, FGFR3, FGFR4, FGFRL1, FLT1, FLT3, FLT4, FPR1, FPR2, FPR3, FSHR, FXYD6, FZD1, FZD10, FZD2, FZD3, FZD4, FZD5, FZD6, FZD7, FZD8, FZD9, GABBR2, GALR1, GALR2, GALR3, GCGR
GFRA1, GFRA2, GFRA3, GFRA4, GHR, GHRHR, GHSR, GIPR, GLP1R, GLP2R, GNRHR, GP1BA, GP1BB, GP6, GP9, GPC1, GPC4, GPC5, GPIHBP1, GPR135, GPR151, GPR162, GPR182, GPR37, GPR37L1, GPR39, GPR75, GRIN2C, GRIN2D, GRM1, GRM3, GRM4, GRM5, GRM7, GRPR, GUCY2C, GYPE, HAVCR2, HCRTR1, HCRTR2, HHIP, HJV, HMMR, HRH1, HRH2, HRH3, HRH4, HTR1A, HTR1B, HTR1D
HTR1E, HTR1F, HTR2A, HTR2B, HTR2C, HTR4, HTR5A, HTR6, HTR7, ICOS, IFITM1, IFNAR1, IFNAR2, IFNGR1, IFNGR2, IFNLR1, IGF1R, IGF2R, IGFLR1, IL10RA, IL10RB, IL11RA, IL12RB1, IL12RB2, IL13RA1, IL13RA2, IL15RA, IL17RA, IL17RB, IL17RC, IL18R1, IL18RAP, IL1R1, IL1R2, IL1RAP, IL1RAPL1, IL1RL2, IL20RA, IL20RB, IL21R, IL22RA1, IL22RA2, IL23R, IL27RA, IL2RA, IL2RB, IL2RG, IL31RA, IL3RA, IL4R
IL5RA, IL6R, IL6ST, IL7R, IL9R, INSR, ITGA1, ITGA10, ITGA11, ITGA2, ITGA2B, ITGA3, ITGA4, ITGA5, ITGA6, ITGA7, ITGA8, ITGA9, ITGAD, ITGAE, ITGAL, ITGAM, ITGAV, ITGAX, ITGB1, ITGB2, ITGB3, ITGB4, ITGB5, ITGB6, ITGB7, ITGB8, KDR, KIR2DL1, KIR2DL3, KIR2DL4, KIR2DS4, KIR3DL1, KIR3DL2, KISS1R, KIT, KLB, KLRC1, KLRC2, KLRD1, KLRG1, KLRK1, KREMEN1, KREMEN2, LDLR
LEPR, LGR4, LGR5, LGR6, LHCGR, LIFR, LILRA3, LILRB1, LILRB2, LINGO1, LMBR1L, LPAR1, LPAR2, LPAR3, LPAR4, LRP1, LRP11, LRP2, LRP4, LRP5, LRP6, LRP8, LRRC4, LRRC4C, LSR, LTBR, LY6G6C, LYVE1, MAGED1, MARCO, MAS1, MC1R, MC2R, MC3R, MC4R, MC5R, MCAM, MCHR1, MCHR2, MERTK, MET, MFRP, MLNR, MOG, MPL, MRC2, MRGPRX1, MRGPRX2, MST1R, MTNR1A
MTNR1B, MUSK, MYLK2, NCR3, NCSTN, NECTIN1, NECTIN2, NECTIN4, NEO1, NGFR, NMBR, NMUR1, NMUR2, NOTCH1, NOTCH2, NOTCH3, NOTCH4, NPBWR1, NPBWR2, NPFFR1, NPFFR2, NPR1, NPR2, NPR3, NPSR1, NPTN, NPY1R, NPY2R, NPY4R, NPY5R, NRCAM, NRP1, NRP2, NRSN1, NRXN1, NRXN2, NRXN3, NTRK1, NTRK2, NTRK3, NTSR1, NTSR2, OGFR, OLR1, OPRD1, OPRK1, OPRL1, OPRM1, OR1E1, OR1G1
OSMR, OXTR, P2RX7, P2RY12, P2RY14, PDCD1, PDGFRA, PDGFRB, PECAM1, PGRMC1, PLA2R1, PLAUR, PLD2, PLGRKT, PLPP6, PLXNA1, PLXNA2, PLXNA3, PLXNA4, PLXNB1, PLXNB2, PLXNB3, PLXNC1, PLXND1, PRLHR, PRLR, PROCR, PROKR1, PROKR2, PTCH1, PTCH2, PTGDR, PTGDR2, PTGIR, PTH1R, PTH2R, PTPRB, PTPRD, PTPRF, PTPRG, PTPRM, PTPRS, PTPRU, PTPRZ1, PVR, QRFPR, RAMP1, RAMP2, RAMP3, RET
RHAG, RHBDL2, ROBO1, ROBO2, ROBO3, ROBO4, ROR1, ROR2, RPSA, RTN4R, RTN4RL1, RXFP1, RXFP2, RXFP3, RXFP4, RYK, S1PR1, S1PR3, S1PR4, S1PR5, SCARB1, SCARF1, SCTR, SDC1, SDC3, SELL, SELP, SIGLEC10, SIRPA, SIRPB1, SIRPG, SLC45A3, SMO, SSTR1, SSTR2, SSTR3, SSTR4, SSTR5, STRA6, TACR1, TACR2, TACR3, TBXA2R, TEK, TFR2, TFRC, TGFBR1, TGFBR2, TGFBR3, THBD
TIE1, TLR1, TLR2, TLR4, TLR5, TLR6, TLR7, TLR9, TMIGD2, TNFRSF10A, TNFRSF10B, TNFRSF10C, TNFRSF10D, TNFRSF11A, TNFRSF11B, TNFRSF12A, TNFRSF13B, TNFRSF13C, TNFRSF14, TNFRSF17, TNFRSF18, TNFRSF19, TNFRSF1A, TNFRSF1B, TNFRSF21, TNFRSF25, TNFRSF4, TNFRSF6B, TNFRSF8, TNFRSF9, TREM2, TRHR, TRPC3, TRPC5, TSHR, TSPAN1, TYRO3, UNC5A, UNC5B, UNC5C, UNC5D, UTS2R, VANGL1, VIPR1, VIPR2, VLDLR, XCR1